MNXR103785: Fatty-acid--CoA ligase

Reaction: phytanoyl-CoA(4-) + diphosphate + AMP = ATP + CoA + 3,7,11,15-tetramethylhexadecanoate
Mass and charge balanced.
Compounds:
- phytanoyl-CoA(4-) (MNXM1104764; vmhM:phytcoa), C41H70N7O17P3S, charge -4, SMILES CC(C)CCC[C@@H](C)CCC[C@@H](C)CCC[C@H](C)CC(=O)SCCN=C([O-])CCN=C([O-])[C@H](O)C(C)(C)COP(=O)(O)OP(=O)(O)OC[C@H]1O[C@@H](N2C=NC3=C(N)N=CN=C32)[C@H](O)[C@@H]1OP(=O)([O-])[O-]
- diphosphate (MNXM11; chebi:33019), HO7P2, charge -3, SMILES [H]OP(=O)([O-])OP(=O)([O-])[O-]
- AMP (MNXM728294; chebi:456215), C10H12N5O7P, charge -2, SMILES NC1=NC=NC2=C1N=CN2[C@@H]1O[C@H](COP(=O)([O-])[O-])[C@@H](O)[C@H]1O
- ATP (MNXM3; chebi:30616), C10H12N5O13P3, charge -4, SMILES NC1=NC=NC2=C1N=CN2[C@@H]1O[C@H](COP(=O)([O-])OP(=O)([O-])OP(=O)([O-])[O-])[C@@H](O)[C@H]1O
- CoA (MNXM727276; chebi:57287), C21H32N7O16P3S, charge -4, SMILES CC(C)(COP(=O)([O-])OP(=O)([O-])OC[C@H]1O[C@@H](N2C=NC3=C2N=CN=C3N)[C@H](O)[C@@H]1OP(=O)([O-])[O-])[C@@H](O)C(=O)NCCC(=O)NCCS
- 3,7,11,15-tetramethylhexadecanoate (MNXM731141; chebi:37257), C20H39O2, charge -1, SMILES CC(C)CCCC(C)CCCC(C)CCCC(C)CC(=O)[O-]
EC numbers: 6.2.1.24 (phytanate--CoA ligase)

The same reaction in each source database:
- BiGG FACOAL206 (Fatty-acid--CoA ligase): AMP C10H12N5O7P + Diphosphate + Phytanoyl-CoA(4-) = ATP C10H12N5O13P3 + Coenzyme A + Phytanic acid
- BiGG FAOXC16Brx (Phyt fatty acid activation): AMP C10H12N5O7P + Diphosphate + Phytanoyl-CoA(4-) = ATP C10H12N5O13P3 + Coenzyme A + Phytanic acid
- BiGG RE3075C (RE3075): AMP C10H12N5O7P + Diphosphate + 3(S)-phytanoyl-CoA = ATP C10H12N5O13P3 + Coenzyme A + (3S,7R,11R)-phytanate
- KEGG R03631 (phytanate:CoA ligase (AMP-forming)): ATP + Phytanate + CoA <=> AMP + Diphosphate + Phytanoyl-CoA
- MetaCyc PHYTANATE--COA-LIGASE-RXN: coenzyme A + phytanate + ATP => phytanoyl-CoA + diphosphate + AMP
- Rhea 21380: 3,7,11,15-tetramethylhexadecanoate + ATP + CoA = phytanoyl-CoA + AMP + diphosphate
- ModelSEED rxn02594 (Phytanate:CoA ligase (AMP-forming); R03631; phytanate-CoA ligase; phytanate:CoA ligase (AMP-forming); phytanoyl-CoA ligase): ATP + CoA + Phytanate = PPi + AMP + H+ + Phytanoyl-CoA
- VMH FACOAL206: ATP + Coenzyme A + phytanate => AMP + Diphosphate + phytanoyl-CoA(4-)
- VMH FAOXC16BRx: Coenzyme A + ATP + phytanate => AMP + Diphosphate + phytanoyl-CoA(4-)
- VMH RE3075C: ATP + Coenzyme A + (3S,7R,11R)-phytanate => AMP + Diphosphate + 3(S)-phytanoyl-CoA
- VMH RE3075X: Coenzyme A + ATP + (3S,7R,11R)-phytanate => AMP + Diphosphate + 3(S)-phytanoyl-CoA
